Participants:
- 1,2-didodecanoyl-3-beta-D-galactosyl-sn-glycerol [1,2-didodecanoyl-3-β-D-galactosyl-sn-glycerol]: CHEBI:90340; formula C33H62O10, charge 0; SMILES CCCCCCCCCCCC(=O)OC[C@H](CO[C@@H]1O[C@H](CO)[C@H](O)[C@H](O)[C@H]1O)OC(=O)CCCCCCCCCCC
- H2O [water]: CHEBI:15377; formula H2O, charge 0; SMILES O
- dodecanoyl-3-beta-D-galactosyl-sn-glycerol [3-(β-D-galactosyl)-monododecanoyl-sn-glycerol]: CHEBI:90515; formula C21H40O9, charge 0; SMILES [1*]OC[C@H](CO[C@@H]1O[C@H](CO)[C@H](O)[C@H](O)[C@H]1O)O[2*]
- dodecanoate: CHEBI:18262; formula C12H23O2, charge -1; SMILES CCCCCCCCCCCC(=O)[O-]
- H(+) [hydron]: CHEBI:15378; formula H, charge 1; SMILES [H+]
Reaction SMILES (left to right): CCCCCCCCCCCC(=O)OC[C@H](CO[C@@H]1O[C@H](CO)[C@H](O)[C@H](O)[C@H]1O)OC(=O)CCCCCCCCCCC.[H]O[H]>>[1*]OC[C@H](CO[C@@H]1O[C@H](CO)[C@H](O)[C@H](O)[C@H]1O)O[2*].CCCCCCCCCCCC(=O)[O-].[H+]
Status: approved, chemically balanced.

Enzymes curated in Swiss-Prot (7 proteins, 7 organisms):
- Homo sapiens (Human): PNLIPRP2, Pancreatic lipase-related protein 2 (P54317; physiological direction left-to-right; experimental; PMID:15287741, PMID:17401110, PMID:18702514)
- Rattus norvegicus (Rat): Pnliprp2, Pancreatic lipase-related protein 2 (P54318; physiological direction left-to-right; experimental; PMID:9822688)
- Bos taurus (Bovine): PNLIPRP2, Pancreatic lipase-related protein 2 (A5PK46; physiological direction left-to-right; by similarity)
- Cavia porcellus (Guinea pig): PNLIPRP2, Pancreatic lipase-related protein 2 (P81139; physiological direction left-to-right; by similarity)
- Mus musculus (Mouse): Pnliprp2, Pancreatic lipase-related protein 2 (P17892; physiological direction left-to-right; by similarity)
- Myocastor coypus (Coypu) (Mus coypus): PNLIPRP2, Pancreatic lipase-related protein 2 (Q64424; physiological direction left-to-right; by similarity)
- Sus scrofa (Pig): PNLIPRP2, Pancreatic lipase-related protein 2 (D7EZN2; physiological direction left-to-right; by similarity)

Literature: PMID:15287741, PMID:17401110

These participants make up RHEA:48540: 1,2-didodecanoyl-3-beta-D-galactosyl-sn-glycerol + H2O = dodecanoyl-3-beta-D-galactosyl-sn-glycerol + dodecanoate + H(+)
Specific form of: a 1,2-diacyl-3-O-(beta-D-galactosyl)-sn-glycerol + H2O = an acyl-3-O-(beta-D-galactosyl)-sn-glycerol + a fatty acid + H(+) (RHEA:57084)
